DinJ-YafQ toxin-antitoxin complex
Organism: Escherichia coli K-12
Complex Portal accession: CPX-1079
Also called: YafQ-(DinJ)2-YafQ complex
Assembly: Heterotetramer

Type II toxin-antitoxin (TA) system formed by the toxin (yafQ), and the antitoxin (dinJ). TA systems act as effectors of dormancy and persistence, with the toxin causing growth arrest by interfering with a vital cellular process, such as transcription, translation or DNA replication, and the cognate antitoxin neutralizing the toxin activity during normal growth conditions. The toxin yafQ degrades mRNA at adenosine-rich codons, most likely while it is bound to the ribosome. The binding of dinJ occludes the active site of yafQ. Under conditions of stress the antitoxins are selectively degraded by cellular proteases such as Lon (P0A9M0) and ClpXP (CPX-3176), leaving the toxins to exert their effectsl which result in growth arrest and cell dormancy. Both the antitoxin and, in most cases, the TA complex bind the TA promoter to repress transcription, with TA complexes repressing transcription more efficiently than the antitoxins alone by increasing the co-operativity of antitoxin binding to operators.The toxin yafQ degrades mRNA at adenosine-rich codons, most likely while it is bound to the ribosome.

Properties: YafQ-(DinJ)2-YafQ is a tetramer with MW of ~56 kDa.

Gene Ontology: cis-regulatory region sequence-specific DNA binding (GO:0000987); negative regulation of transcription, DNA-templated (GO:0045892); toxin-antitoxin complex (GO:0110001); sequence-specific DNA binding (GO:0043565); single-species biofilm formation (GO:0044010); regulation of growth (GO:0040008)

Components:
1. yafQ (mRNA interferase toxin YafQ, UniProt Q47149), 2 copies
2. dinJ (Antitoxin DinJ, UniProt Q47150), 2 copies

PDB structures: 4q2u
Evidence: physical interaction evidence used in manual assertion (ECO:0000353)
References: PMID 24898247, PMID 26991085